Relations of Homo sapiens CNN2P3 in Comparative Toxicogenomics Database, through Pathway Commons

CNN2P3 is affected by O-methyleugenol [PMID 32234424]; benzo[a]pyrene [PMID 32234424].